MNXR165478: anthocyanidin reductase [(2R,3R)-flavan-3-ol-forming]

Reaction: 2 H(+) (MNXM1) + an anthocyanidin with a 3-hydroxy group (MNXM730262) + 2 NADPH (MNXM738702) = 2 NADP(+) (MNXM5) + a (2R,3R)-flavan-3-ol (MNXM729117)
Mass and charge balanced.
Compounds:
- H(+) (MNXM1; mnx:PROTON), H, charge 1, SMILES [H+]
- an anthocyanidin with a 3-hydroxy group (MNXM730262; chebi:134087), C15O2*10, charge 0, SMILES [*]C1=C([*])C([*])=C(C2=[O+]C3=C([*])C([*])=C([*])C([*])=C3C([*])=C2[O-])C([*])=C1[*]
- NADPH (MNXM738702; chebi:57783), C21H26N7O17P3, charge -4, SMILES NC(=O)C1=CN([C@@H]2O[C@H](COP(=O)([O-])OP(=O)([O-])OC[C@H]3O[C@@H](N4C=NC5=C4N=CN=C5N)[C@H](OP(=O)([O-])[O-])[C@@H]3O)[C@@H](O)[C@H]2O)C=CC1
- NADP(+) (MNXM5; chebi:58349), C21H25N7O17P3, charge -3, SMILES NC(=O)C1=CC=C[N+]([C@@H]2O[C@H](COP(=O)([O-])OP(=O)([O-])OC[C@H]3O[C@@H](N4C=NC5=C4N=CN=C5N)[C@H](OP(=O)([O-])[O-])[C@@H]3O)[C@@H](O)[C@H]2O)=C1
- a (2R,3R)-flavan-3-ol (MNXM729117; chebi:134086), C15H4O2*10, charge 0, SMILES [*]C1=C([*])C([*])=C([C@H]2OC3=C(C([*])=C([*])C([*])=C3[*])C([*])[C@H]2O)C([*])=C1[*]
EC numbers: 1.3.1.77 (anthocyanidin reductase [(2R,3R)-flavan-3-ol-forming])

The same reaction in each source database:
- Rhea 11644: a (2R,3R)-flavan-3-ol + 2 NADP(+) = an anthocyanidin with a 3-hydroxy group + 2 NADPH + 2 H(+)
